Candidate Homo sapiens genes, from OCR of the figure and alias matching: TGFA, ADRA1A, EGFR, JAK1, RGS3, STAT2, RHO, REST

Caption: Molecular pathway analysis of genes regulated in the NAc by the HDAC inhibitor MS-275 after chronic social defeat stress. Examples of highly regulated molecular pathways include genes that encode presynaptic vesicular proteins, plasma membrane receptors, intracellular signaling molecules, proteins that regulate the actin cytoskeleton, and the transcriptional regulatory machinery.
Paper: Antidepressant Actions of Histone Deacetylase Inhibitors. Herbert E. Covington, et al. J Neurosci. 2009 Sep 16;29(37):11451-11460. PMC2775805, Figure 6
Pathway figure: Molecular pathway analysis of genes regulated in the NAc by the HDAC inhibitor MS-275 after chronic social defeat stress
